Caption: The two genes coloured in red are specific for cps3. The blue colour indicates the two genes that are dispensable in the cps3 locus because homologues occur elsewhere in the S. pneumoniae genome. The nomenclature suggested by Bentley et al. was used . Alternative gene names introduced by Dillard et al. and Arrecubieta et al. are indicated in brackets.
Paper: A New Variant of the Capsule 3 Cluster Occurs in Streptococcus pneumoniae from Deceased Wild Chimpanzees. Dalia Denapaite, et al. PLoS One. 2011;6(9):e25119. PMC3182177, F3
Pathway figure: A New Variant of the Capsule 3 Cluster Occurs in Streptococcus pneumoniae from Deceased Wild Chimpanzees
